Beer Reactions (PW002719)

Organism: Saccharomyces cerevisiae S288C
Source: YMDB

Reactions of these enzymes among the pathway's metabolites:
1. 4-Vinylguaiacol + Carbon dioxide <=> Ferulic acid + hydron; enzyme: Ferulic acid decarboxylase 1 (FDC1)

Proteins:
Ferulic acid decarboxylase 1 (FDC1, YDR539W, Q03034)

Metabolites:
hydron; Carbon dioxide; Ferulic acid; 4-Vinylguaiacol